ammonia assimilation cycle II

Organisms with evidence: Saccharomyces cerevisiae, Hominimerdicola alba 8, Arabidopsis thaliana, Escherichia coli K-12, Neurospora crassa, Synechococcus elongatus PCC 7942 = FACHB-805, Homo sapiens, Solanum lycopersicum, Escherichia coli str. K-12 substr. MG1655
Source: MetaCyc

Reaction steps:
1. ammonium + L-glutamate + ATP => H+ + L-glutamine + ADP + phosphate (EC 6.3.1.2; GLUTAMINESYN-RXN)
   enzyme: glutamine synthetase [Saccharomyces cerevisiae], encoded by GLN1 (YPR035W)
   enzyme: glutamine synthetase [Ruminococcus albus], encoded by gluN (Q4ZH57); cofactors: Mg2+
   enzyme: glutamine synthetase [Arabidopsis thaliana], encoded by GLN1;4 (At5g16570), GLN1;1, GLN1;2, GLN1;3
   enzyme: glutamine synthetase [Escherichia coli], encoded by glnA (b3870); cofactors: Mn2+; inhibited by D,L-cyclohexanephosphinothricin (competitive), L-histidine, L-phosphinothricin (competitive), L-serine, glycine, L-alanine (competitive), 2-amino-3-(phosphomethylphosphinyl)propanoate, D-glucosamine 6-phosphate, D,L- γ-hydroxyphosphinothricin (competitive), CTP, AMP, γ-methylphosphinothricin (competitive), L-methionine-D,L-sulphoximine (competitive), L-tryptophan, carbamoyl phosphate, D,L-α-methylphosphinothricin (competitive)
   enzyme: glutamine synthetase, gene not recorded
   enzyme: glutamine synthetase [Arabidopsis thaliana], encoded by GLN2 (At5g35630); located in chloroplast, mitochondrion
   enzyme: glutamine synthetase [Neurospora crassa], encoded by gln-1 (B11H7.090)
   enzyme: L-glutamine synthetase [Synechococcus elongatus], encoded by glnT (Q31KU3)
   enzyme: glutamine synthetase [Homo sapiens], encoded by GLUL (P15104); cofactors: Mg2+
   enzyme: cytosolic glutamine synthetase, gene not recorded
   enzyme: glutamine synthetase [Synechococcus elongatus], encoded by glnN (Q31RW8), glnA (O50210)
   enzyme: glutamine synthetase [Solanum lycopersicum], encoded by GS1
   enzyme: glutamine synthetase [Escherichia coli], encoded by glnA
2. 2-oxoglutarate + L-glutamine + 2 reduced ferredoxin [iron-sulfur] cluster + 2 H+ => 2 L-glutamate + 2 oxidized ferredoxin [iron-sulfur] cluster (EC 1.4.7.1; GLUTAMATE-SYNTHASE-FERREDOXIN-RXN)
   enzyme: glutamate synthase, gene not recorded (protein glutamate synthase (ferredoxin-dependent))
   enzyme: glutamate synthase (ferredoxin) [Synechococcus elongatus], encoded by glsF (Q31PU9)
   enzyme: glutamate synthase [Arabidopsis thaliana], encoded by GLU1

Genes (15): GLN1, gluN, GLN1;4, glnA, GLN2, gln-1, glnT, GLUL, glnN, GLN1;1, GLN1;2, GLN1;3, GS1, glsF, GLU1

Identifier: PWY-6964
Synonyms: GS/GOGAT pathway
Pathway class: Ammonia Assimilation
Part of: superpathway of ammonia assimilation (plants); L-glutamate and L-glutamine biosynthesis
Expected taxonomic range: Cyanobacteriota; Bacillariophyta; Viridiplantae
